Reaction: (2E,6E)-farnesyl-diphosphate diphosphate-lyase [cyclizing, (-)-alpha-amorphene-forming]
KEGG reaction R11827

Equation
trans,trans-Farnesyl diphosphate <=> (-)-alpha-Amorphene + Diphosphate

Compounds
- Diphosphate (C00013, H4P2O7)
- trans,trans-Farnesyl diphosphate (C00448, C15H28O7P2)
- (-)-alpha-Amorphene (C21679, C15H24)

Enzymes
- (-)-alpha-amorphene synthase (EC 4.2.3.162)

Cross-references
- RHEA: 53643
